Probable glucan 1,3-beta-glucosidase ARB_04467 (gene (REFSEQ) GLUCANASE, UniProt D4AJL7, HMDBP12647); also called Exo-1,3-beta-glucanase

Organism: Trichophyton benhamiae CBS 112371
EC: 2.4.1.-, 3.2.1.58
Specific function: Major glucan 1,3-beta-glucosidase required for cell wall integrity (By similarity). Beta-glucanases participate in the metabolism of beta-glucan, the main structural component of the cell wall (By similarity). Can also function biosynthetically as a transglycosylase (By similarity). Functions to deliver glucan from the cell to the extracellular matrix (By similarity). Involved in cell-substrate and cell-cell adhesion (By similarity).
Domains: Cellulase (PF00150)

Pathways:
Starch and sucrose metabolism (map00500)

Gene Ontology:
Biological process: cell wall organization; organic substance metabolic process; cell adhesion
Cellular component: extracellular region; cell wall
Molecular function: glucan exo-1,3-beta-glucosidase activity; transferase activity

References:
PMID 21247460, PMID 21919205